MNXR167188: reaction in the MetaNetX namespace

Reaction: 2-hydroxytetracosanoyl-CoA + sphinganine = H(+) + N-(2-hydroxytetracosanoyl)-sphinganine + CoA
Mass and charge balanced.
Compounds:
- 2-hydroxytetracosanoyl-CoA (MNXM146896; chebi:74118), C45H78N7O18P3S, charge -4, SMILES CCCCCCCCCCCCCCCCCCCCCCC(O)C(=O)SCCNC(=O)CCNC(=O)[C@H](O)C(C)(C)COP(=O)([O-])OP(=O)([O-])OC[C@H]1O[C@@H](N2C=NC3=C2N=CN=C3N)[C@H](O)[C@@H]1OP(=O)([O-])[O-]
- sphinganine (MNXM733692; chebi:57817), C18H40NO2, charge 1, SMILES CCCCCCCCCCCCCCC[C@@H](O)[C@@H]([NH3+])CO
- H(+) (MNXM1; mnx:PROTON), H, charge 1, SMILES [H+]
- N-(2-hydroxytetracosanoyl)-sphinganine (MNXM63175; chebi:52371), C42H85NO4, charge 0, SMILES CCCCCCCCCCCCCCCCCCCCCCC(O)C(=O)N[C@@H](CO)[C@H](O)CCCCCCCCCCCCCCC
- CoA (MNXM727276; chebi:57287), C21H32N7O16P3S, charge -4, SMILES CC(C)(COP(=O)([O-])OP(=O)([O-])OC[C@H]1O[C@@H](N2C=NC3=C2N=CN=C3N)[C@H](O)[C@@H]1OP(=O)([O-])[O-])[C@@H](O)C(=O)NCCC(=O)NCCS

The same reaction in each source database:
- Rhea 36627: 2-hydroxytetracosanoyl-CoA + sphinganine = N-(2-hydroxytetracosanoyl)-sphinganine + CoA + H(+)
